ethyl octylphosphonofluoridate
Mus musculus, Comparative Toxicogenomics Database, MeSH C100419

Ethyl octylphosphonofluoridate results in decreased activity of protein:
- Mgll, Nceh1 (PMID 16449251)
- Ache (PMID 16978018)
- Faah (PMID 11350214)
- Pnpla6 (PMID 8685903)

Interactions in context:
- PNPLA6 protein affects the susceptibility to ethyl octylphosphonofluoridate (PMID 12640454)
